MNXR157170: Exchange of TrpGluPro

Reaction: Tryptophanyl-Glutamyl-Proline (MNXM744931) [side 1] = Tryptophanyl-Glutamyl-Proline (MNXM744931) [side 2]
Mass and charge balanced. Transport between compartments.
Compounds:
- Tryptophanyl-Glutamyl-Proline (MNXM744931; biggM:trpglupro), C21H25N4O6, charge -1, SMILES N[C@H](CC1=CNC2=C1C=CC=C2)C(=O)N[C@@H](CCC(=O)[O-])C(=O)N1CCC[C@H]1C(=O)O

The same reaction in each source database:
- BiGG EX_trpglupro_e (Exchange of TrpGluPro): Tryptophanyl-Glutamyl-Proline [model boundary] = Tryptophanyl-Glutamyl-Proline [extracellular]
